CHST9 (Homo sapiens): relations recorded in Comparative Toxicogenomics Database
This database curates links between chemicals and genes. Its gene-to-gene pairs are inferred by rule, often only because both genes are linked to the same chemical, so the cited papers may not show a direct effect.

CHST9 has its expression controlled by NOG [PMID 27188386].
CHST9 is affected by 2,3,7,8-tetrachlorodibenzodioxine [PMID 20106945, 21632981]; aflatoxin B1 [PMID 20106945, 21632981, 21641981, 27153756]; aflatoxin M1 [PMID 30928695]; aristolochic acid A [PMID 33212167]; azathioprine [PMID 22623647]; benzo[a]pyrene [PMID 20106945, 21632981, 22316170, 27901495, 32234424]; bis(2-ethylhexyl) phthalate [PMID 31163220]; copper(II) sulfate [PMID 19549813]; cyclosporin A [PMID 20106945, 21632981, 25562108, 27989131]; decabromodiphenyl ether [PMID 24834073]; dicrotophos [PMID 28302478]; dinophysistoxin 1 [PMID 28939011]; dorsomorphin [PMID 27188386]; entinostat [PMID 26272509, 27188386]; formaldehyde [PMID 23649840]; methyl methanesulfonate [PMID 23649840]; methylmercury chloride [PMID 23179753, 28001369]; perfluorobutyric acid [PMID 36251517]; perfluorononanoic acid [PMID 32588087]; perfluorooctane-1-sulfonic acid [PMID 27153767]; perfluorooctanoic acid [PMID 36251517]; phenobarbital [PMID 19159669]; phenylmercury acetate [PMID 26272509, 27188386]; quercetin [PMID 21632981]; trichostatin A [PMID 24935251].
CHST9 is affected by urethane [PMID 28818685]; valproic acid [PMID 23179753, 24383497, 24935251, 26272509, 27188386, 28001369 and 1 more]; vorinostat [PMID 26272509, 27188386].